Pathway figure: Main signaling pathways activated by growth factor signaling through receptor tyrosine kinases (RTK) and the importance of Mg2+
Paper: TRPM7, Magnesium, and Signaling. Zhi-Guo Zou, et al. Int J Mol Sci. 2019 Apr;20(8):1877. PMC6515203, F5
Text mining of the figure suggests these Homo sapiens genes: EGFR, PDK1, GRB2, TSC2, STAT3, SRC

Caption: Schematic representation of main signaling pathways activated by growth factor signaling through receptor tyrosine kinases (RTK) and the importance of Mg2+. Ligand-induced dimerization triggers transphosphorylation of tyrosine residues located in the receptor chain, resulting in activation of RTKs. Intracellular signaling cascades activated by RTKs include the MAPK pathway, the PI3K/AKT/mTOR pathway, the JAK/STAT pathway, the PLCγ/PKC pathway and the Src pathway. The functional response of these signals plays an essential role in the regulation of many physiological processes. Dotted arrows indicate activation through the cell membrane; Solid arrows indicate activation of target protein; T indicates inhibition.
